EC 4.3.2.4: purine imidazole-ring cyclase (BRENDA)
Reaction: DNA 4,6-diamino-5-formamidopyrimidine = DNA adenine + H2O
Class: Lyases > Carbon-nitrogen lyases > Amidine-lyases
Synonyms: cyclase, purine imidazole ring, PurIR cyclase

Chetsanga, C.J.; Grigorian, C. In situ enzymatic reclosure of opened imidazole rings of purines in DNA damaged by gamma-irradiation (1985), Proc. Natl. Acad. Sci. USA, 82, 633-637.
Organisms: Chlorocebus aethiops, Cricetulus griseus, Escherichia coli, Escherichia coli B / ATCC 11303, Lacticaseibacillus casei, Proteus mirabilis
Protein: vero cell line [Chlorocebus aethiops]; V-79 cell line [Cricetulus griseus]; pol A1 mutant [Escherichia coli, Escherichia coli B / ATCC 11303]
Natural substrates and products: repair of formamidopyrimidine lesions in DNA, reclosure of the imidazole ring to restore the C8 to N9 linkage previously cleaved by ionizing radiation [Cricetulus griseus, Escherichia coli, Lacticaseibacillus casei, Proteus mirabilis, Chlorocebus aethiops, Escherichia coli B / ATCC 11303]
Substrates and products: DNA 2,6-diamino-4-oxo-5-formamidopyrimidine -> DNA guanine + H2O (imidazole-ring-opened guanine) [Cricetulus griseus, Escherichia coli, Lacticaseibacillus casei, Proteus mirabilis, Chlorocebus aethiops, Escherichia coli B / ATCC 11303]; DNA 4,6-diamino-5-formamidopyrimidine -> DNA adenine + H2O (imidazole-ring-opened adenine, ring closure to restore C8 to N9 linkage) [Cricetulus griseus, Escherichia coli, Lacticaseibacillus casei, Proteus mirabilis, Chlorocebus aethiops, Escherichia coli B / ATCC 11303]; not: opened imidazole ring of 7-methylguanine-derived formamidopyrimidine in DNA [Cricetulus griseus, Escherichia coli, Lacticaseibacillus casei, Proteus mirabilis, Chlorocebus aethiops, Escherichia coli B / ATCC 11303]
Cofactors: no requirement for NAD+ or ATP [Cricetulus griseus, Escherichia coli, Lacticaseibacillus casei, Proteus mirabilis, Chlorocebus aethiops]
Metals and ions: no requirement for Mg2+ [Cricetulus griseus, Escherichia coli, Lacticaseibacillus casei, Proteus mirabilis, Chlorocebus aethiops]
KM: 0.000005 mM for DNA 4,6-diamino-5-formamidopyrimidine (imidazole-ring-opened adenine) [Escherichia coli]; 0.000007 mM for DNA 2,6-diamino-4-oxo-5-formamidopyrimidine (imidazole-ring-opened guanine) [Escherichia coli]
Source tissue: V-79 cell [Cricetulus griseus]; Vero cell (African green monkey kidney cells) [Chlorocebus aethiops]
pH optimum: 7.4 (optimum, assay at) [Cricetulus griseus, Escherichia coli, Lacticaseibacillus casei, Proteus mirabilis, Chlorocebus aethiops]
pH range: 6.5-8.5 [Cricetulus griseus, Escherichia coli, Lacticaseibacillus casei, Proteus mirabilis, Chlorocebus aethiops]
Temperature optimum: 37 °C (assay at) [Cricetulus griseus, Escherichia coli, Lacticaseibacillus casei, Proteus mirabilis, Chlorocebus aethiops]
Storage: 4°C, 1 month, 10% loss of activity [Escherichia coli]
Purification: from strain B and pol A1 mutant, partial [Escherichia coli]; partial [Cricetulus griseus, Lacticaseibacillus casei, Proteus mirabilis, Chlorocebus aethiops]